Subunit: PDGFRB
Organism: Homo sapiens

Complexes listed under this subunit:
1. PDGFRB x2 [PDB; PDB:2l6w]
2. PDGFR_complex: PDGFRB, PDGFRA [CellPhoneDB, SPIKE]
3. PDGF receptor beta - PDGF-CC complex: PDGFRB, PDGFC [ComplexPortal; PMID 14755292, 15207811]
4. PDGF receptor beta - PDGF-AB complex: PDGFB, PDGFA, PDGFRB [ComplexPortal; PMID 14755292, 15207811]
5. PDGF receptor beta - PDGF-DD complex: PDGFRB, PDGFD [ComplexPortal; PMID 11331882, 14755292, 15207811]
6. PDGF receptor alpha-beta - PDGF-CC complex: PDGFRB, PDGFRA, PDGFC [ComplexPortal; PMID 14755292, 15207811]
7. PDGF receptor alpha-beta - PDGF-DD complex: PDGFRB, PDGFRA, PDGFD [ComplexPortal; PMID 14755292, 15207811]
8. PDGFB-PDGFRB complex: PDGFB x2, PDGFRB x2 [CORUM, ComplexPortal, PDB; PMID 7679113, 14755292, 15207811; PDB:3mjg]
9. PDGF receptor alpha-beta - PDGF-AB complex: PDGFB, PDGFA, PDGFRB, PDGFRA [ComplexPortal; PMID 14755292, 15207811]
10. PDGF receptor alpha-beta - PDGF-BB complex: PDGFB x2, PDGFRB, PDGFRA [ComplexPortal; PMID 11331882, 14755292, 15207811; PDB:1pdg]
11. HT_DM_Cluster132: SLC16A4, CSF1R, PDGFRB, KIT, PDGFRA, FLT1, FLT4, KDR, SLC16A2, FLT3, SLC16A1, CLC, LAPTM5, LAPTM4A, SLC16A14, SLC16A9, LAPTM4B, SLC16A10, LGALS13 [Compleat; PMID 22036573]